N-pip-phenylalanine-homophenylalanine-vinyl sulfone phenyl
Mus musculus, Comparative Toxicogenomics Database, MeSH C487484

N-pip-phenylalanine-homophenylalanine-vinyl sulfone phenyl results in decreased activity of protein:
- Ctsb (PMID 23400640)
